Socs7: innate immunity interactions
Curated in InnateDB. Organism: Mus musculus.

IRS4 physically interacts with Socs7 (physical interaction). affinity chromatography technology, kidney cell line, PMID 12052866